Transport in Schizosaccharomyces pombe (part 2 of 2)
Subsystem of OptFlux repository model SpoMBEL1693, a genome-scale metabolic model of Schizosaccharomyces pombe. It holds 433 reactions.
The model file names no subsystems; reactions are grouped by the subsystem or pathway that their identifiers have in BiGG, VMH, KEGG or MetaCyc, so a group may be only a fragment of its pathway.

- H [extracellular space] + SUCC [extracellular space] <-> H [cytosol] + SUCC [cytosol]. RXN01540, no gene assigned.
- Phosphate [mitochondrion] + SUCC [cytosol] -> Phosphate [cytosol] + SUCC [mitochondrion]. RXN01541, no gene assigned.
- FUM [mitochondrion] + SUCC [cytosol] -> FUM [cytosol] + SUCC [mitochondrion]. RXN01545, no gene assigned.
- G6P [cytosol] <-> G6P [endoplasmic reticulum]. RXN00800, no gene assigned.
- D-Galactose [extracellular space] + H [extracellular space] -> D-Galactose [cytosol] + H [cytosol]. RXN00805, no gene assigned.
- Glycolaldehyde [cytosol] <-> Glycolaldehyde [mitochondrion]. RXN00814, no gene assigned.
- GDPmann [cytosol] + GMP [Golgi apparatus] -> GDPmann [Golgi apparatus] + GMP [cytosol]. RXN00821, no gene assigned.
- GDP [Golgi apparatus] + H [cytosol] <-> GDP [cytosol] + H [Golgi apparatus]. RXN00822, no gene assigned.
- GDP [cytosol] <-> GDP [nucleus]. RXN00823, no gene assigned.
- Glycogen C6H10O5 [cytosol] -> Glycogen C6H10O5 [vacuole]. RXN00832, no gene assigned.
- GLC [cytosol] <-> GLC [vacuole]. RXN00834, no gene assigned.
- GLN [extracellular space] + H [extracellular space] <-> GLN [cytosol] + H [cytosol]. RXN00838, no gene assigned.
- GLN [cytosol] <-> GLN [Golgi apparatus]. RXN00120, no gene assigned.
- GLN [cytosol] <-> GLN [nucleus]. RXN00122, no gene assigned.
- GLN [cytosol] + H [cytosol] <-> GLN [nucleus] + H [nucleus]. RXN00837, no gene assigned.
- GLN [cytosol] <-> GLN [mitochondrion]. RXN00123, no gene assigned.
- GLN [cytosol] + H [vacuole] -> GLN [vacuole] + H [cytosol]. RXN00839, no gene assigned.
- GLN [vacuole] + H [vacuole] -> GLN [cytosol] + H [cytosol]. RXN00840, no gene assigned.
- GLU [vacuole] + H [vacuole] -> GLU [cytosol] + H [cytosol]. RXN00859, no gene assigned.
- Glyoxylate [cytosol] <-> Glyoxylate [peroxisome]. RXN00864, no gene assigned.
- GL3P [cytosol] -> GL3P [mitochondrion]. RXN00866, no gene assigned.
- Glycerol [extracellular space] + H [extracellular space] -> Glycerol [cytosol] + H [cytosol]. RXN00870, no gene assigned.
- lgt_S [cytosol] <-> lgt_S [mitochondrion]. RXN00876, no gene assigned.
- GLY [extracellular space] + H [extracellular space] <-> GLY [cytosol] + H [cytosol]. RXN00878, no gene assigned.
- GLY [cytosol] + H [cytosol] <-> GLY [mitochondrion] + H [mitochondrion]. RXN00877, no gene assigned.
- Guanosine [extracellular space] + H [extracellular space] -> Guanosine [cytosol] + H [cytosol]. RXN00889, no gene assigned.
- Guanosine [cytosol] + H [cytosol] <-> Guanosine [mitochondrion] + H [mitochondrion]. RXN00890, no gene assigned.
- Oxidized glutathione [cytosol] <-> Oxidized glutathione [mitochondrion]. RXN00895, no gene assigned.
- Oxidized glutathione [cytosol] <-> Oxidized glutathione [nucleus]. RXN00896, no gene assigned.
- Oxidized glutathione [nucleus] + H [cytosol] + NADPH [nucleus] -> 2 Reduced glutathione [nucleus] + NADP [nucleus]. RXN00893, no gene assigned.
- ATP [vacuole] + Reduced glutathione [cytosol] + H2O [vacuole] -> ADP [vacuole] + Reduced glutathione [vacuole] + H [vacuole] + Phosphate [vacuole]. RXN00900, no gene assigned.
- GDP [mitochondrion] + GTP [cytosol] + H [cytosol] -> GDP [cytosol] + GTP [mitochondrion] + H [mitochondrion]. RXN00907, no gene assigned.
- Guanine [extracellular space] + H [extracellular space] <-> Guanine [cytosol] + H [cytosol]. RXN00912, no gene assigned.
- Guanine [cytosol] <-> Guanine [mitochondrion]. RXN00913, no gene assigned.
- H2O2 [cytosol] <-> H2O2 [nucleus]. RXN00914, no gene assigned.
- H2O [cytosol] <-> H2O [endoplasmic reticulum]. RXN00916, no gene assigned.
- H2O [cytosol] <-> H2O [mitochondrion]. RXN00917, no gene assigned.
- H2O [nucleus] <-> H2O [cytosol]. RXN00918, no gene assigned.
- H2O [cytosol] <-> H2O [peroxisome]. RXN00919, no gene assigned.
- H2O [cytosol] <-> H2O [vacuole]. RXN00920, no gene assigned.
- HCO3 [cytosol] <-> HCO3 [nucleus]. RXN00927, no gene assigned.
- H [cytosol] + hcys [cytosol] <-> H [peroxisome] + hcys [peroxisome]. RXN00929, no gene assigned.
- HXPP [cytosol] <-> HXPP [mitochondrion]. RXN00941, no gene assigned.
- Homoisocitrate C7H7O7 [mitochondrion] <-> Homoisocitrate C7H7O7 [cytosol]. RXN00946, no gene assigned.
- H [mitochondrion] + HIS [mitochondrion] <-> H [cytosol] + HIS [cytosol]. RXN00947, no gene assigned.
- H [extracellular space] + HIS [extracellular space] <-> H [cytosol] + HIS [cytosol]. RXN00948, no gene assigned.
- H [vacuole] + HIS [cytosol] -> H [cytosol] + HIS [vacuole]. RXN00949, no gene assigned.
- mev_R [cytosol] -> mev_R [nucleus]. RXN00963, no gene assigned.
- mev_R [cytosol] -> mev_R [endoplasmic reticulum]. RXN00964, no gene assigned.
- hmgCoA [cytosol] <-> hmgCoA [mitochondrion]. RXN00967, no gene assigned.
- H [extracellular space] + Hypoxanthine [extracellular space] <-> H [cytosol] + Hypoxanthine [cytosol]. RXN00979, no gene assigned.
- Isoamyl alcohol C5H12O [cytosol] <-> Isoamyl alcohol C5H12O [mitochondrion]. RXN00986, no gene assigned.
- Isobutyl alcohol C4H10O [cytosol] <-> Isobutyl alcohol C4H10O [mitochondrion]. RXN00989, no gene assigned.
- Indole 3 acetaldehyde C10H9NO [cytosol] <-> Indole 3 acetaldehyde C10H9NO [mitochondrion]. RXN00992, no gene assigned.
- H [extracellular space] + ILE [extracellular space] <-> H [cytosol] + ILE [cytosol]. RXN00997, no gene assigned.
- H [vacuole] + ILE [cytosol] -> H [cytosol] + ILE [vacuole]. RXN00998, no gene assigned.
- H [vacuole] + ILE [vacuole] -> H [cytosol] + ILE [cytosol]. RXN00999, no gene assigned.
- ILE [mitochondrion] -> ILE [cytosol]. RXN01003, no gene assigned.
- Indole 3 acetate C10H8NO2 [cytosol] <-> Indole 3 acetate C10H8NO2 [mitochondrion]. RXN01008, no gene assigned.
- Indole 3 ethanol C10H11NO [cytosol] <-> Indole 3 ethanol C10H11NO [mitochondrion]. RXN01010, no gene assigned.
- H [extracellular space] + Inosine [extracellular space] -> H [cytosol] + Inosine [cytosol]. RXN01012, no gene assigned.
- Inosine [cytosol] -> Inosine [nucleus]. RXN00078, no gene assigned.
- H [extracellular space] + Myo-Inositol [extracellular space] -> H [cytosol] + Myo-Inositol [cytosol]. RXN01013, no gene assigned.
- IPPP [cytosol] <-> IPPP [mitochondrion]. RXN01028, no gene assigned.
- H [extracellular space] + K [extracellular space] <-> H [cytosol] + K [cytosol]. RXN01037, no gene assigned.
- Lcystin [vacuole] + H [vacuole] -> Lcystin [cytosol] + H [cytosol]. RXN01040, no gene assigned.
- H [extracellular space] + LEU [extracellular space] <-> H [cytosol] + LEU [cytosol]. RXN01041, no gene assigned.
- H [vacuole] + LEU [cytosol] -> H [cytosol] + LEU [vacuole]. RXN01042, no gene assigned.
- H [vacuole] + LEU [vacuole] -> H [cytosol] + LEU [cytosol]. RXN01043, no gene assigned.
- H [extracellular space] + LAC [extracellular space] <-> H [cytosol] + LAC [cytosol]. RXN01050, no gene assigned.
- 2 Ferricytochrome c C42H52FeN8O6S2 [mitochondrion] + LAC [cytosol] -> 2 Ferrocytochrome c C42H53FeN8O6S2 [mitochondrion] + PYR [cytosol]. RXN01049, no gene assigned.
- 4 Ferrocytochrome c C42H53FeN8O6S2 [mitochondrion] + 6 H [mitochondrion] + O2 [mitochondrion] -> 4 Ferricytochrome c C42H52FeN8O6S2 [mitochondrion] + 6 H [cytosol] + 2 H2O [mitochondrion]. RXN00529, no gene assigned.
- 2 Ferricytochrome c C42H52FeN8O6S2 [mitochondrion] + 1.5 H [mitochondrion] + Ubiquinol 6 C39H60O4 [mitochondrion] -> 2 Ferrocytochrome c C42H53FeN8O6S2 [mitochondrion] + 1.5 H [cytosol] + Ubiquinone 6 C39H58O4 [mitochondrion]. RXN00530, no gene assigned.
- H [cytosol] + LAC [cytosol] <-> H [mitochondrion] + LAC [mitochondrion]. RXN01051, no gene assigned.
- H [extracellular space] + LYS [extracellular space] <-> H [cytosol] + LYS [cytosol]. RXN01063, no gene assigned.
- H [cytosol] + LYS [cytosol] <-> H [mitochondrion] + LYS [mitochondrion]. RXN01062, no gene assigned.
- H [vacuole] + LYS [cytosol] -> H [cytosol] + LYS [vacuole]. RXN01064, no gene assigned.
- H [extracellular space] + MALT [extracellular space] -> H [cytosol] + MALT [cytosol]. RXN01073, no gene assigned.
- Mannan C6H10O5 [cytosol] <-> Mannan C6H10O5 [endoplasmic reticulum]. RXN01077, no gene assigned.
- H [extracellular space] + D-Mannose [extracellular space] -> H [cytosol] + D-Mannose [cytosol]. RXN01078, no gene assigned.
- NAD [cytosol] <-> NAD [peroxisome]. RXN01087, no gene assigned.
- NADH [cytosol] <-> NADH [peroxisome]. RXN01088, no gene assigned.
- H [extracellular space] + Melibiose C12H22O11 [extracellular space] -> H [cytosol] + Melibiose C12H22O11 [cytosol]. RXN01092, no gene assigned.
- H [mitochondrion] + MET [mitochondrion] <-> H [cytosol] + MET [cytosol]. RXN01099, no gene assigned.
- H [extracellular space] + MET [extracellular space] <-> H [cytosol] + MET [cytosol]. RXN01100, no gene assigned.
- 1D myo Inositol 1 4 5 trisphosphate C6H9O15P3 [cytosol] <-> 1D myo Inositol 1 4 5 trisphosphate C6H9O15P3 [nucleus]. RXN01120, no gene assigned.
- Myo-Inositol hexakisphosphate [cytosol] <-> Myo-Inositol hexakisphosphate [nucleus]. RXN01123, no gene assigned.
- mipc124 [cytosol] <-> mipc124 [mitochondrion]. RXN01142, no gene assigned.
- mipc126 [cytosol] <-> mipc126 [mitochondrion]. RXN01143, no gene assigned.
- mipc224 [cytosol] <-> mipc224 [mitochondrion]. RXN01144, no gene assigned.
- mipc226 [cytosol] <-> mipc226 [mitochondrion]. RXN01145, no gene assigned.
- mipc324 [cytosol] <-> mipc324 [mitochondrion]. RXN01146, no gene assigned.
- mipc326 [cytosol] <-> mipc326 [mitochondrion]. RXN01147, no gene assigned.
- mipc124 [cytosol] <-> mipc124 [Golgi apparatus]. RXN01148, no gene assigned.
- mipc126 [cytosol] <-> mipc126 [Golgi apparatus]. RXN01149, no gene assigned.
- mipc224 [cytosol] <-> mipc224 [Golgi apparatus]. RXN01150, no gene assigned.
- mipc226 [cytosol] <-> mipc226 [Golgi apparatus]. RXN01151, no gene assigned.
- mipc324 [cytosol] <-> mipc324 [Golgi apparatus]. RXN01152, no gene assigned.
- mipc326 [cytosol] <-> mipc326 [Golgi apparatus]. RXN01153, no gene assigned.
- H [extracellular space] + S-Methyl-L-methionine [extracellular space] -> H [cytosol] + S-Methyl-L-methionine [cytosol]. RXN01154, no gene assigned.
- mlTHF [cytosol] <-> mlTHF [mitochondrion]. RXN01166, no gene assigned.
- mlTHF [cytosol] <-> mlTHF [nucleus]. RXN01167, no gene assigned.
- a_5mTHF [mitochondrion] <-> a_5mTHF [cytosol]. RXN01168, no gene assigned.
- a_5mTHF [nucleus] <-> a_5mTHF [cytosol]. RXN01169, no gene assigned.
- H [cytosol] + NADH [cytosol] + Ubiquinone 6 C39H58O4 [mitochondrion] -> NAD [cytosol] + Ubiquinol 6 C39H60O4 [mitochondrion]. RXN01175, no gene assigned.
- NAD [nucleus] <-> NAD [cytosol]. RXN01186, no gene assigned.
- H [extracellular space] + Sodium [cytosol] <-> H [cytosol] + Sodium [extracellular space]. RXN01189, no gene assigned.
- NH4 [cytosol] <-> NH4 [mitochondrion]. RXN01204, no gene assigned.
- NH4 [cytosol] <-> NH4 [nucleus]. RXN01205, no gene assigned.
- NH4 [cytosol] <-> NH4 [peroxisome]. RXN01206, no gene assigned.
- H [extracellular space] + NMN C11H14N2O8P [extracellular space] -> H [cytosol] + NMN C11H14N2O8P [cytosol]. RXN01211, no gene assigned.
- H [cytosol] + NMN C11H14N2O8P [cytosol] <-> H [mitochondrion] + NMN C11H14N2O8P [mitochondrion]. RXN01209, no gene assigned.
- H [cytosol] + NMN C11H14N2O8P [cytosol] <-> H [peroxisome] + NMN C11H14N2O8P [peroxisome]. RXN01210, no gene assigned.
- O2 [cytosol] <-> O2 [endoplasmic reticulum]. RXN01240, no gene assigned.
- O2 [cytosol] <-> O2 [mitochondrion]. RXN01241, no gene assigned.
- H [extracellular space] + ORN [extracellular space] <-> H [cytosol] + ORN [cytosol]. RXN01262, no gene assigned.
- H [cytosol] + ORN [mitochondrion] <-> H [mitochondrion] + ORN [cytosol]. RXN01263, no gene assigned.
- PACAL [cytosol] <-> PACAL [mitochondrion]. RXN01274, no gene assigned.
- Pantetheine 4'-phosphate [cytosol] <-> Pantetheine 4'-phosphate [mitochondrion]. RXN01276, no gene assigned.
- pantR [cytosol] <-> pantR [mitochondrion]. RXN01279, no gene assigned.
- Adenosine 3',5'-bisphosphate [cytosol] <-> Adenosine 3',5'-bisphosphate [mitochondrion]. RXN01283, no gene assigned.
- pa [cytosol] <-> pa [mitochondrion]. RXN01284, no gene assigned.
- PNPP [cytosol] <-> PNPP [mitochondrion]. RXN01297, no gene assigned.
- H [extracellular space] + Peptide C2H4NO2RC2H2NOR [extracellular space] -> H [cytosol] + Peptide C2H4NO2RC2H2NOR [cytosol]. RXN01299, no gene assigned.
- pe [cytosol] <-> pe [Golgi apparatus]. RXN01300, no gene assigned.
- pe [cytosol] <-> pe [mitochondrion]. RXN01302, no gene assigned.
- pe [cytosol] <-> pe [vacuole]. RXN01304, no gene assigned.
- H [mitochondrion] + PHE [mitochondrion] <-> H [cytosol] + PHE [cytosol]. RXN01325, no gene assigned.
- H [extracellular space] + PHE [extracellular space] <-> H [cytosol] + PHE [cytosol]. RXN01326, no gene assigned.
- H [cytosol] + Phosphate [cytosol] <-> H [mitochondrion] + Phosphate [mitochondrion]. RXN01341, no gene assigned.
- H [cytosol] + Phosphate [cytosol] <-> H [nucleus] + Phosphate [nucleus]. RXN01342, no gene assigned.
- H [cytosol] + Phosphate [cytosol] <-> H [peroxisome] + Phosphate [peroxisome]. RXN01343, no gene assigned.
- H [extracellular space] + Phosphate [extracellular space] <-> H [cytosol] + Phosphate [cytosol]. RXN01344, no gene assigned.
- H [cytosol] + Phosphate [cytosol] <-> H [vacuole] + Phosphate [vacuole]. RXN01345, no gene assigned.
- a_5pmev [cytosol] -> a_5pmev [nucleus]. RXN01358, no gene assigned.
- a_5pmev [cytosol] -> a_5pmev [mitochondrion]. RXN01359, no gene assigned.
- a_5dpmev [nucleus] -> a_5dpmev [cytosol]. RXN01360, no gene assigned.
- a_5dpmev [mitochondrion] -> a_5dpmev [cytosol]. RXN01361, no gene assigned.
- H [extracellular space] + pnto_R [extracellular space] <-> H [cytosol] + pnto_R [cytosol]. RXN01367, no gene assigned.
- PPi [mitochondrion] <-> PPi [cytosol]. RXN01372, no gene assigned.
- Porphobilinogen [nucleus] -> Porphobilinogen [cytosol]. RXN01375, no gene assigned.
- Protoporphyrinogen IX [cytosol] <-> Protoporphyrinogen IX [mitochondrion]. RXN01384, no gene assigned.
- H [extracellular space] + PRO [extracellular space] <-> H [cytosol] + PRO [cytosol]. RXN01401, no gene assigned.
- PRO [cytosol] <-> PRO [mitochondrion]. RXN01402, no gene assigned.
- 5-Phospho-alpha-D-ribose 1-diphosphate [cytosol] <-> 5-Phospho-alpha-D-ribose 1-diphosphate [mitochondrion]. RXN01406, no gene assigned.
- Phytosphingosine 1 phosphate C18H39NO6P [cytosol] -> Phytosphingosine 1 phosphate C18H39NO6P [endoplasmic reticulum]. RXN01415, no gene assigned.
- ps [cytosol] <-> ps [Golgi apparatus]. RXN01417, no gene assigned.
- ps [cytosol] <-> ps [mitochondrion]. RXN01418, no gene assigned.
- ps [cytosol] <-> ps [vacuole]. RXN01419, no gene assigned.
- ptd1ino [cytosol] <-> ptd1ino [nucleus]. RXN01420, no gene assigned.
- ptd4ino [cytosol] <-> ptd4ino [nucleus]. RXN01421, no gene assigned.
- H [cytosol] + Putrescine [extracellular space] -> H [extracellular space] + Putrescine [cytosol]. RXN01424, no gene assigned.
- H [extracellular space] + PYR [extracellular space] -> H [cytosol] + PYR [cytosol]. RXN01450, no gene assigned.
- Quinolinate [cytosol] <-> Quinolinate [mitochondrion]. RXN01455, no gene assigned.
- 6,7-Dimethyl-8-(1-D-ribityl)lumazine [cytosol] -> 6,7-Dimethyl-8-(1-D-ribityl)lumazine [nucleus]. RXN01465, no gene assigned.
- a_4r5au [nucleus] -> a_4r5au [cytosol]. RXN01466, no gene assigned.
- Riboflavin C17H20N4O6 [nucleus] -> Riboflavin C17H20N4O6 [cytosol]. RXN01467, no gene assigned.
- H [extracellular space] + Riboflavin C17H20N4O6 [extracellular space] -> H [cytosol] + Riboflavin C17H20N4O6 [cytosol]. RXN01470, no gene assigned.
- H [extracellular space] + ribD [extracellular space] -> H [cytosol] + ribD [cytosol]. RXN01472, no gene assigned.
- SAM [cytosol] -> SAM [endoplasmic reticulum]. RXN01496, no gene assigned.
- SAM [cytosol] -> SAM [nucleus]. RXN01497, no gene assigned.
- Zymosterol C27H44O [endoplasmic reticulum] <-> Zymosterol C27H44O [cytosol]. RXN01498, no gene assigned.
- Zymosterol C27H44O [endoplasmic reticulum] <-> Zymosterol C27H44O [nucleus]. RXN01499, no gene assigned.
- ACSER [cytosol] -> ACSER [mitochondrion]. RXN01507, no gene assigned.
- H [extracellular space] + SER [extracellular space] <-> H [cytosol] + SER [cytosol]. RXN01511, no gene assigned.
- H [cytosol] + SER [cytosol] <-> H [mitochondrion] + SER [mitochondrion]. RXN01510, no gene assigned.
- Sphinganine 1 phosphate C18H39NO5P [cytosol] -> Sphinganine 1 phosphate C18H39NO5P [endoplasmic reticulum]. RXN01525, no gene assigned.
- H [cytosol] + Spermidine [extracellular space] -> H [extracellular space] + Spermidine [cytosol]. RXN01527, no gene assigned.
- H2O [cytosol] + Ubiquinone 6 C39H58O4 [mitochondrion] + Spermidine [cytosol] -> a_13dampp [cytosol] + a_4abutn [cytosol] + Ubiquinol 6 C39H60O4 [mitochondrion]. RXN00638, no gene assigned.
- a_4abutn [cytosol] <-> a_4abutn [mitochondrion]. RXN00202, no gene assigned.
- H [cytosol] + Spermine C10H30N4 [extracellular space] -> H [extracellular space] + Spermine C10H30N4 [cytosol]. RXN01530, no gene assigned.
- SQ23EPX [endoplasmic reticulum] <-> SQ23EPX [cytosol]. RXN01531, no gene assigned.
- FRPP [cytosol] <-> FRPP [endoplasmic reticulum]. RXN01535, no gene assigned.
- SQL [cytosol] <-> SQL [endoplasmic reticulum]. RXN01537, no gene assigned.
- H [extracellular space] + Sucrose C12H22O11 [extracellular space] -> H [cytosol] + Sucrose C12H22O11 [cytosol]. RXN01548, no gene assigned.
- ATP [vacuole] + H2O [vacuole] + tCHOLa [cytosol] -> ADP [vacuole] + H [vacuole] + Phosphate [vacuole] + tCHOLa [vacuole]. RXN01555, no gene assigned.
- H [extracellular space] + Thymidine C10H14N2O5 [extracellular space] -> H [cytosol] + Thymidine C10H14N2O5 [cytosol]. RXN01565, no gene assigned.
- Thiamine diphosphate [cytosol] -> Thiamine diphosphate [mitochondrion]. RXN01569, no gene assigned.
- H [extracellular space] + Thiamin [extracellular space] -> H [cytosol] + Thiamin [cytosol]. RXN01570, no gene assigned.
- H [extracellular space] + THR [extracellular space] <-> H [cytosol] + THR [cytosol]. RXN01580, no gene assigned.
- H [cytosol] + THR [cytosol] <-> H [mitochondrion] + THR [mitochondrion]. RXN01579, no gene assigned.
- H [extracellular space] + Thymine C5H6N2O2 [cytosol] <-> H [cytosol] + Thymine C5H6N2O2 [extracellular space]. RXN01583, no gene assigned.
- Oxidized thioredoxin [cytosol] <-> Oxidized thioredoxin [peroxisome]. RXN01601, no gene assigned.
- Reduced thioredoxin [cytosol] <-> Reduced thioredoxin [peroxisome]. RXN01602, no gene assigned.
- H [extracellular space] + Trehalose [extracellular space] -> H [cytosol] + Trehalose [cytosol]. RXN01610, no gene assigned.
- H [cytosol] + Trehalose [cytosol] <-> H [vacuole] + Trehalose [vacuole]. RXN01611, no gene assigned.
- H [extracellular space] + TRP [extracellular space] <-> H [cytosol] + TRP [cytosol]. RXN01616, no gene assigned.
- H [cytosol] + TRP [cytosol] <-> H [mitochondrion] + TRP [mitochondrion]. RXN01615, no gene assigned.
- H [extracellular space] + TYR [extracellular space] <-> H [cytosol] + TYR [cytosol]. RXN01625, no gene assigned.
- H [cytosol] + TYR [cytosol] <-> H [mitochondrion] + TYR [mitochondrion]. RXN01623, no gene assigned.
- H [cytosol] + TYR [cytosol] <-> H [peroxisome] + TYR [peroxisome]. RXN01624, no gene assigned.
- H [vacuole] + TYR [cytosol] -> H [cytosol] + TYR [vacuole]. RXN01626, no gene assigned.
- H [vacuole] + TYR [vacuole] -> H [cytosol] + TYR [cytosol]. RXN01627, no gene assigned.
- UDPacgal [cytosol] -> UDPacgal [endoplasmic reticulum]. RXN01635, no gene assigned.
- UDPgal [cytosol] -> UDPgal [Golgi apparatus]. RXN01638, no gene assigned.
- H [extracellular space] + Uracil [extracellular space] -> H [cytosol] + Uracil [cytosol]. RXN01654, no gene assigned.
- 2 H [extracellular space] + Urea CH4N2O [extracellular space] <-> 2 H [cytosol] + Urea CH4N2O [cytosol]. RXN01655, no gene assigned.
- H [extracellular space] + Uridine [extracellular space] -> H [cytosol] + Uridine [cytosol]. RXN01662, no gene assigned.
- 2 H [cytosol] + UMP [mitochondrion] + UTP [cytosol] -> 2 H [mitochondrion] + UMP [cytosol] + UTP [mitochondrion]. RXN01664, no gene assigned.
- UMP [cytosol] <-> UMP [nucleus]. RXN01645, no gene assigned.
- H [extracellular space] + VAL [extracellular space] <-> H [cytosol] + VAL [cytosol]. RXN01666, no gene assigned.
- H [cytosol] + VAL [cytosol] <-> H [mitochondrion] + VAL [mitochondrion]. RXN01665, no gene assigned.
- H [extracellular space] + Xanthosine [extracellular space] -> H [cytosol] + Xanthosine [cytosol]. RXN01674, no gene assigned.
- R5P [cytosol] -> R5P [mitochondrion]. RXN01682, no gene assigned.
- R5P [cytosol] -> R5P [nucleus]. RXN01683, no gene assigned.
- TAG [cytosol] <-> TAG [endoplasmic reticulum]. RXN01684, no gene assigned.
- a_1agpc [cytosol] <-> a_1agpc [endoplasmic reticulum]. RXN01685, no gene assigned.
- a_12dgr [cytosol] <-> a_12dgr [endoplasmic reticulum]. RXN01686, no gene assigned.
- pc [cytosol] <-> pc [endoplasmic reticulum]. RXN01687, no gene assigned.
- 0.709 galcman [cytosol] + 1.843 a_13ADglcn [cytosol] + 2.902 a_13BDglcn [cytosol] + 12.8 ATP [cytosol] -> CARBOHYDRATE [cell] + 12.8 ADP [cytosol] + 12.8 Phosphate [cytosol]. RXNCarb, no gene assigned.
- 2.13 ATP [cytosol] + 0.723 GTP [cytosol] + 0.637 CTP [cytosol] + 0.869 UTP [cytosol] -> RNA [cell] + 1.25 ADP [cytosol] + 1.25 Phosphate [cytosol]. RXNRNA, no gene assigned.
- 1.029 dATP [cytosol] + 0.579 dCTP [cytosol] + 1.029 dTTP [cytosol] + 0.579 dGTP [cytosol] + 4.4 ATP [cytosol] -> DNA [cell] + 4.4 ADP [cytosol] + 4.4 Phosphate [cytosol]. RXNDNA, no gene assigned.
- Fe2+ [cytosol] -> Fe2+ [mitochondrion]. RXN00753, no gene assigned.
- Fe2+ [mitochondrion] -> Fe2+ [cytosol]. RXN00755, no gene assigned.